COPS4: pathway-derived functional interactions
Reactome functional interaction network. Organism: Homo sapiens.

COPS4 acts on [catalysis, same complex] CUL4A, CUL4B, DDB1, DDB2, ERCC8, RBX1.
COPS4 acts on [catalysis] ANKRD9, ASB1, ASB10, ASB11, ASB12, ASB13, ASB14, ASB15, ASB16, ASB17, ASB18, ASB2, ASB3, ASB4, ASB5, ASB6, ASB7, ASB8, ASB9, BTBD1, BTBD6, BTRC, CCDC22, CCNF, CISH, COMMD1, COP1, CUL1, CUL2, CUL3, CUL5, DCAF10, DCAF11, DCAF13, DCAF16, DCAF17, DCAF4, DCAF5, DCAF6, DCAF7, DCAF8, DCUN1D1, DDA1, DTL, ELOB, ELOC, FBXL12, FBXL13, FBXL14, FBXL15, FBXL16, FBXL18, FBXL19, FBXL20, FBXL21P, FBXL22, FBXL3, FBXL4, FBXL5, FBXL7, FBXL8, FBXO10, FBXO11, FBXO15, FBXO17, FBXO2, FBXO21, FBXO22, FBXO27, FBXO30, FBXO31, FBXO32, FBXO4, FBXO40, FBXO41, FBXO44, FBXO6, FBXO7, FBXO9, FBXW10, FBXW11, FBXW12, FBXW2, FBXW4, FBXW5, FBXW7, FBXW8, FBXW9, FEM1A, FEM1B, FEM1C, GAN, KBTBD13, KBTBD6, KBTBD7, KBTBD8, KCTD6, KCTD7, KEAP1, KLHL11, KLHL13, KLHL2, KLHL20, KLHL21, KLHL22, KLHL25, KLHL3, KLHL41, KLHL42, KLHL5, KLHL9, LMO7, LRR1, LRRC41, NEURL2, RBBP5, RBBP7, RNF7, SKP1, SKP2, SOCS2, SOCS3, SOCS5, SOCS6, SPSB1, SPSB2, SPSB3, SPSB4, TULP4, VHL, WDR5, WDTC1, WSB1, WSB2, ZBTB16.
COPS4 is acted on by [activation] ACTB, ACTL6A, ACTR5, ACTR8, INO80, INO80B, INO80C, INO80D, INO80E, MCRS1, NFRKB, RUVBL1, TFPT, YY1.
COPS4 is functionally linked, without direction, to [same complex, shared input] STON2, TOR1A.
COPS4 is functionally linked, without direction, to [same complex] COPS2, COPS3, COPS5, COPS6, COPS7A, COPS7B, COPS8, GPS1.
COPS4 is functionally linked, without direction, to [shared input] CCNH, CDK7, CETN2, ERCC2, ERCC3, ERCC6, GTF2H1, GTF2H2, GTF2H3, GTF2H4, GTF2H5, MNAT1, POLR2A, POLR2B, POLR2C, POLR2D, POLR2E, POLR2F, POLR2G, POLR2H, POLR2I, POLR2J, POLR2K, POLR2L, RAD23B, XPC.